Compound: 2-Hydroxy-2-(hydroxymethyl)-2H-pyran-3(6H)-one
KEGG compound C19821
Also called: Microthecin

## Properties
Formula: C6H8O4
Exact mass: 144.0423
Mol weight: 144.13

## Reactions
1,5-Anhydro-4-deoxy-D-glycero-hex-3-en-2-ulose <=> 2-Hydroxy-2-(hydroxymethyl)-2H-pyran-3(6H)-one (R09695, EC 4.2.1.110)
1,5-Anhydro-D-fructose <=> 2-Hydroxy-2-(hydroxymethyl)-2H-pyran-3(6H)-one + H2O (R09696, EC 4.2.1.110)

## Cross-references
PubChem: 135626288
